Cobalt
Mesocricetus auratus, Comparative Toxicogenomics Database, MeSH D003035

Effects on cell and tissue processes:
- Cobalt affects cellular response to cobalt ion, in Kidney, Cell Line (PMID 8108390)
- MTF1 protein affects the reaction [Cobalt affects cellular response to cobalt ion], in Kidney, Cell Line (PMID 8108390)
